LPS lipid A biosynthesis in Nitratiruptor sp. (strain SB155-2)

Class: Bacterial outer membrane biogenesis

Member: Bifunctional protein GlmU, gene glmU (NIS_1103), UniProt A6Q403, EC 2.7.7.23, 2.3.1.157
  alpha-D-glucosamine 1-phosphate + acetyl-CoA = N-acetyl-alpha-D-glucosamine 1-phosphate + CoA + H(+) [RHEA:13725]
  N-acetyl-alpha-D-glucosamine 1-phosphate + UTP + H(+) = UDP-N-acetyl-alpha-D-glucosamine + diphosphate [RHEA:13509]
  Cofactors: Mg(2+)
  Location: Cytoplasm
  Evidence for the pathway: by sequence model
